succinate dehydrogenase
Rhea reaction RHEA:27834

Enzyme classification: EC 1.3.5.1, succinate dehydrogenase
Equation: a menaquinone + succinate = a menaquinol + fumarate
Left side:
- a menaquinone: POLYMER:9537; formula C11H8O2(C5H8)n, charge (0)(0)n; polymer of CHEBI:16374
- succinate [succinate(2−)]: CHEBI:30031; formula C4H4O4, charge -2; SMILES O=C([O-])CCC(=O)[O-]
Right side:
- a menaquinol: POLYMER:9539; formula C11H10O2(C5H8)n, charge (0)(0)n; polymer of CHEBI:18151
- fumarate [fumarate(2−)]: CHEBI:29806; formula C4H2O4, charge -2; SMILES O=C([O-])/C=C/C(=O)[O-]
Status: approved, chemically balanced.
Gene Ontology function: GO:0008177 succinate dehydrogenase (quinone) activity
Cross-references: EcoCyc R601-RXN; MetaCyc R601-RXN
Specific form of: a quinone + succinate = fumarate + a quinol (RHEA:40523)
General form of 2 reaction(s):
- menaquinol-8 + fumarate = menaquinone-8 + succinate (RHEA:29215)
- menaquinone-7 + succinate = menaquinol-7 + fumarate (RHEA:33863)

Enzymes curated in Swiss-Prot (18 proteins, 13 organisms):
- Escherichia coli (strain K12): frdA, Fumarate reductase flavoprotein subunit (P00363; curator inference; PMID:10373108); frdB, Fumarate reductase iron-sulfur subunit (P0AC47; curator inference; PMID:10373108)
- Escherichia coli O157:H7: frdB, Fumarate reductase iron-sulfur subunit (P0AC49; by similarity)
- Escherichia coli O6:H1 (strain CFT073 / ATCC 700928 / UPEC): frdB, Fumarate reductase iron-sulfur subunit (P0AC48; by similarity)
- Haemophilus influenzae (strain ATCC 51907 / DSM 11121 / KW20 / Rd): frdB, Fumarate reductase iron-sulfur subunit (P44893; by similarity); frdA, Fumarate reductase flavoprotein subunit (P44894; by similarity)
- Helicobacter pylori (strain ATCC 700392 / 26695) (Campylobacter pylori): frdB, Fumarate reductase iron-sulfur subunit (O06914; by similarity)
- Helicobacter pylori (strain J99 / ATCC 700824) (Campylobacter pylori J99): frdB, Fumarate reductase iron-sulfur subunit (Q9ZMP1; by similarity)
- Mycobacterium bovis (strain ATCC BAA-935 / AF2122/97): frdA, Fumarate reductase flavoprotein subunit (P64175; by similarity)
- Mycobacterium tuberculosis (strain ATCC 25618 / H37Rv): frdB, Fumarate reductase iron-sulfur subunit (P9WN89; by similarity); frdA, Fumarate reductase flavoprotein subunit (P9WN91; by similarity)
- Mycobacterium tuberculosis (strain CDC 1551 / Oshkosh): frdB, Fumarate reductase iron-sulfur subunit (P9WN88; by similarity); frdA, Fumarate reductase flavoprotein subunit (P9WN90; by similarity)
- Prodigiosinella confusarubida (Serratia sp. (strain ATCC 39006)): frdA, Fumarate reductase flavoprotein subunit (V3TQ67; by similarity)
- Proteus vulgaris: frdB, Fumarate reductase iron-sulfur subunit (P20921; by similarity); frdA, Fumarate reductase flavoprotein subunit (P20922; by similarity)
- Shigella flexneri: frdB, Fumarate reductase iron-sulfur subunit (P0AC50; by similarity)
- Wolinella succinogenes (strain ATCC 29543 / DSM 1740 / CCUG 13145 / JCM 31913 / LMG 7466 / NCTC 11488 / FDC 602W) (Vibrio succinogenes): frdB, Fumarate reductase iron-sulfur subunit (P17596; by similarity)

Literature: PMID:10373108, PMID:11850430
